A biochemical reaction

## Equation
L-Tyrosine + 2 NADP+ + 2 Iodide <=> 3,5-Diiodo-L-tyrosine + 2 NADPH

## Compounds
- NADPH (C00005, C21H30N7O17P3)
- NADP+ (C00006, C21H29N7O17P3)
- L-Tyrosine (C00082, C9H11NO3)
- Iodide (C00708, I)
- 3,5-Diiodo-L-tyrosine (C01060, C9H9I2NO3)

## Substrate-product pairs
- L-Tyrosine / 3,5-Diiodo-L-tyrosine (RC03039)

Name of this reaction: L-tyrosine,iodide:NADP+ oxidoreductase (iodinating)
KEGG reaction R10059

## Enzymes
- 1.23.1.1 (+)-pinoresinol reductase (EC 1.21.1.1)

## Comment
- two-step reaction (see R09521+R09522)

## Cross-references
- RHEA: 32482
